Organism: Arabidopsis thaliana
Source: GreenCells
Tissue: female gametophytic cells

Published markers (8):
- AT1G47470 (ECA1 gametogenesis family protein (DUF784)): -; https://doi.org/10.1186/s13059-020-02094-0
- LURE1.2 (Putative membrane lipoprotein): -; https://doi.org/10.1186/s13059-020-02094-0
- DD11 (downregulated in DIF1 11): -; https://doi.org/10.1186/s13059-020-02094-0
- AT2G21655 (ECA1 gametogenesis family protein (DUF784)): -; https://doi.org/10.1186/s13059-020-02094-0
- MYB98 (myb domain protein 98): -; https://doi.org/10.1186/s13059-020-02094-0
- ANNAT8 (annexin 8): -; https://doi.org/10.1186/s13059-020-02094-0
- AT5G42955 (inhibitor/lipid-transfer protein/seed storage 2S albumin superfamily protein (DUF784)): -; https://doi.org/10.1186/s13059-020-02094-0
- AT4G07515 (ECA1 gametogenesis family protein (DUF784)): -; https://doi.org/10.1186/s13059-020-02094-0

Cell type: Synergid cells, female gametophytic cells
